Caption: . General overview of hydrogen production through the formate pathway.
Paper: NIBBS-Search for Fast and Accurate Prediction of Phenotype-Biased Metabolic Systems. Matthew C. Schmidt, et al. PLoS Comput Biol. 2012 May;8(5):e1002490. PMC3349732, F3
Pathway figure: NIBBS-Search for Fast and Accurate Prediction of Phenotype-Biased Metabolic Systems
